Uroporphyrinogens
Rodentia, Comparative Toxicogenomics Database, MeSH D014577

Interactions in context:
- CYP1A2 protein affects the metabolism of Uroporphyrinogens (PMID 9972481)
